5(6)-carboxy-2',7'-dichlorofluorescein
Homo sapiens, Comparative Toxicogenomics Database, MeSH C053897

Interactions in context:
- 4-hydroxy-2-nonenal inhibits the reaction [ABCC2 protein results in increased transport of 5(6)-carboxy-2',7'-dichlorofluorescein] (PMID 19326901)
- ABCC2 protein binds to and results in increased uptake of 5(6)-carboxy-2',7'-dichlorofluorescein (PMID 23562342)
- ABCC2 protein results in increased export of 5(6)-carboxy-2',7'-dichlorofluorescein (PMID 25862123)
- ABCC2 protein results in increased export of 5(6)-carboxy-2',7'-dichlorofluorescein analog (PMID 27450509)
- ABCC2 protein results in increased transport of 5(6)-carboxy-2',7'-dichlorofluorescein (PMID 24973091, 31348918)
- Ascorbic Acid inhibits the reaction [4-hydroxy-2-nonenal inhibits the reaction [ABCC2 protein results in increased transport of 5(6)-carboxy-2',7'-dichlorofluorescein]] (PMID 19326901)
- Ascorbic Acid promotes the reaction [ABCC2 protein results in increased transport of 5(6)-carboxy-2',7'-dichlorofluorescein] (PMID 19326901)
- Atorvastatin analog inhibits the reaction [ABCC2 protein binds to and results in increased uptake of 5(6)-carboxy-2',7'-dichlorofluorescein] (PMID 23562342)
- Benzbromarone inhibits the reaction [ABCC2 protein results in increased transport of 5(6)-carboxy-2',7'-dichlorofluorescein] (PMID 31348918)
- Calcium deficiency inhibits the reaction [ABCC2 protein results in increased export of 5(6)-carboxy-2',7'-dichlorofluorescein] (PMID 25862123)
- cyanoginosin LR inhibits the reaction [ABCC2 protein results in increased transport of 5(6)-carboxy-2',7'-dichlorofluorescein] (PMID 31348918)
- Cyclosporine inhibits the reaction [ABCC2 protein results in increased transport of 5(6)-carboxy-2',7'-dichlorofluorescein] (PMID 24973091)
- Fluvastatin analog inhibits the reaction [ABCC2 protein binds to and results in increased uptake of 5(6)-carboxy-2',7'-dichlorofluorescein] (PMID 23562342)
- Lovastatin analog inhibits the reaction [ABCC2 protein binds to and results in increased uptake of 5(6)-carboxy-2',7'-dichlorofluorescein] (PMID 23562342)
- microcystin-LF inhibits the reaction [ABCC2 protein results in increased transport of 5(6)-carboxy-2',7'-dichlorofluorescein] (PMID 31348918)
- microcystin RR inhibits the reaction [ABCC2 protein results in increased transport of 5(6)-carboxy-2',7'-dichlorofluorescein] (PMID 31348918)
- pitavastatin analog inhibits the reaction [ABCC2 protein binds to and results in increased uptake of 5(6)-carboxy-2',7'-dichlorofluorescein] (PMID 23562342)
- Pravastatin analog inhibits the reaction [ABCC2 protein binds to and results in increased uptake of 5(6)-carboxy-2',7'-dichlorofluorescein] (PMID 23562342)
- Probenecid inhibits the reaction [ABCC2 protein results in increased export of 5(6)-carboxy-2',7'-dichlorofluorescein analog] (PMID 27450509)
- Rosuvastatin Calcium analog inhibits the reaction [ABCC2 protein binds to and results in increased uptake of 5(6)-carboxy-2',7'-dichlorofluorescein] (PMID 23562342)
- Simvastatin analog inhibits the reaction [ABCC2 protein binds to and results in increased uptake of 5(6)-carboxy-2',7'-dichlorofluorescein] (PMID 23562342)
- Tobacco Smoke Pollution inhibits the reaction [ABCC2 protein results in increased export of 5(6)-carboxy-2',7'-dichlorofluorescein analog] (PMID 27450509)
- ABCC3 protein results in increased transport of 5(6)-carboxy-2',7'-dichlorofluorescein (PMID 31348918)
- Benzbromarone inhibits the reaction [ABCC3 protein results in increased transport of 5(6)-carboxy-2',7'-dichlorofluorescein] (PMID 31348918)
- ABCC5 protein results in increased transport of 5(6)-carboxy-2',7'-dichlorofluorescein (PMID 31348918)
- ABCC5 protein results in increased uptake of 5(6)-carboxy-2',7'-dichlorofluorescein (PMID 35066093)
- Benzbromarone inhibits the reaction [ABCC5 protein results in increased transport of 5(6)-carboxy-2',7'-dichlorofluorescein] (PMID 31348918)
